ZNF542P (Homo sapiens): relations recorded in Comparative Toxicogenomics Database
Gene-to-gene relations here were derived automatically, often by joining two papers through a shared chemical. They need not mean that one gene acts on the other.

ZNF542P has its expression controlled by INS [PMID 28628672].
ZNF542P is affected by 3-isobutyl-1-methyl-7H-xanthine [PMID 28628672]; CGP 52608 [PMID 28238834]; FR900359 [PMID 37730182]; aldehyde [PMID 25014914]; aristolochic acid A [PMID 33212167]; arsenite(3-) [PMID 23974009]; bisphenol F [PMID 28628672]; butanal [PMID 26079696]; cisplatin [PMID 27392435]; dexamethasone [PMID 28628672]; doxorubicin [PMID 29803840]; fulvestrant [PMID 31601247]; hydrogen peroxide [PMID 18951874]; indometacin [PMID 28628672]; lead(0) [PMID 19921347]; nickel sulfate [PMID 22714537]; pentanal [PMID 26079696]; propanal [PMID 26079696]; silicon dioxide [PMID 25895662]; sunitinib [PMID 31533062]; theophylline [PMID 18951874]; tris(2-butoxyethyl) phosphate [PMID 29024780]; valproic acid [PMID 29154799].
ZNF542P is in a complex with RORA.